Organism: Corynebacterium urealyticum DSM 7109
Source: RegPrecise 3
Regulator type: Transcription factor
Regulation mode: repressor
Size: 26 genes in 13 operons
Method: comparative genomics reconstruction; positions are relative to the first gene's start codon

Regulated operons:
- metE. Site: CAGACCAAGCTGTCTA at -256 (score 5). Genes: metE (cur_1766): 5-methyltetrahydropteroyltriglutamate-homocysteine methyltransferase (EC 2.1.1.14).
- CE2728. Sites: TAGACCGCATGGTCTG at -183 (score 4.8); TAGACAGTTCGGTATG at -105 (score 4.6); TAGACAGATCGGTTCA at -39 (score 5). Genes: CE2728 (cur_0176): Predicted permease protein.
- cg2679. Site: TGAACAGATCTGTCTA at -61 (score 4.9). Genes: cg2679 (cur_0252): Conserved hypothetical protein.
- cg2678-cg2677-cg2676-cg2675. Site: TAGACAGATCTGTTCA at -41 (score 5). Genes: cg2678 (cur_0251): Predicted ABC transporter, substrate-binding protein; cg2677 (cur_0250): Predicted ABC transporter, permease protein 1; cg2676 (cur_0249): Predicted ABC transporter, permease protein 2; cg2675 (cur_0248): Predicted ABC transporter, ATP-binding protein.
- cysK-cysE. Site: TAGACAGATCAGTCTA at -60 (score 5.3). Genes: cysK (cur_1592): Cysteine synthase (EC 2.5.1.47); cysE (cur_1593): Serine acetyltransferase (EC 2.3.1.30).
- metQ-metN-metI. Site: TAGACCAAGTTGTCCA at -127 (score 4.9). Genes: metQ (cur_0411): Methionine ABC transporter substrate-binding protein; metN (cur_0410): Methionine ABC transporter ATP-binding protein; metI (cur_0409): Methionine ABC transporter permease protein.
- metY-metX. Sites: TAGACCAAGTGGTATA at -212 (score 4.9); TAGACAGAGCGGTTTA at -145 (score 5.2). Genes: metY (cur_0423): O-acetylhomoserine sulfhydrylase (EC 2.5.1.49) / O-succinylhomoserine sulfhydrylase (EC 2.5.1.48); metX (cur_0422): Homoserine O-acetyltransferase (EC 2.3.1.31).
- metF. Site: TAGACAGAGATGTCTA at -9 (score 5). Genes: metF (cur_1218): 5,10-methylenetetrahydrofolate reductase (EC 1.5.1.20).
- cysJ. Sites: CAGACCGTGCGGTCTA at -208 (score 4.9); TAGACAATGCTGTCTA at -124 (score 5). Genes: cysJ (cur_1758): Ferredoxin--NADP reductase (EC 1.18.1.2).
- hom-thrB. Site: TAGACAGCTTGGTCTA at -134 (score 5.5). Genes: hom (cur_0694): Homoserine dehydrogenase (EC 1.1.1.3); thrB (cur_0695): Homoserine kinase (EC 2.7.1.39).
- metK-priA. Site: TAGACCGCTTGGTCTA at -110 (score 5.4). Genes: metK (cur_0975): S-adenosylmethionine synthetase (EC 2.5.1.6); priA (cur_0976): Helicase PriA essential for oriC/DnaA-independent DNA replication.
- cysH-cysD-cysN-cysY-cysZ. Sites: TAGACCAGGCGGTCTA at -219 (score 4.9); TAGACCGAGCGGTCTG at -111 (score 5.1). Genes: cysH (cur_1744): Adenylyl-sulfate reductase [thioredoxin] (EC 1.8.4.10); cysD (cur_1743): Sulfate adenylyltransferase subunit 2 (EC 2.7.7.4); cysN (cur_1742): Sulfate adenylyltransferase subunit 1 (EC 2.7.7.4); cysY (cur_1741): Sirohydrochlorin cobaltochelatase (EC 4.99.1.3); cysZ (cur_1740): Sulfate transporter, CysZ-type.
- cysI. Sites: TAGACAGCATTGTCTA at -181 (score 5.2); TAGACCGCACGGTCTG at -97 (score 4.9). Genes: cysI (cur_1757): Ferredoxin--sulfite reductase, actinobacterial type (EC 1.8.7.1).

Regulon: McbR regulon
Biological process: Methionine biosynthesis
Effector: S-adenosylmethionine; S-adenosylhomocysteine
Regulator family: TetR
Regulator locus tag: cur_0113
Regulog: McbR - Corynebacteriaceae
